Paper: PMC6613879
Pathway figure: Proposed model illustrating autophagy-mediated cholesterol trafficking and its role in the regulation of steroid production
